Reaction: ATP (MNXM3) + L-ascorbate (MNXM727871) = ADP (MNXM40333)
Not balanced or not checked.
Compounds:
- ATP (MNXM3; chebi:30616), C10H12N5O13P3, charge -4, SMILES NC1=NC=NC2=C1N=CN2[C@@H]1O[C@H](COP(=O)([O-])OP(=O)([O-])OP(=O)([O-])[O-])[C@@H](O)[C@H]1O
- L-ascorbate (MNXM727871; chebi:38290), C6H7O6, charge -1, SMILES O=C1O[C@H]([C@@H](O)CO)C([O-])=C1O
- ADP (MNXM40333; chebi:456216), C10H12N5O10P2, charge -3, SMILES NC1=NC=NC2=C1N=CN2[C@@H]1O[C@H](COP(=O)([O-])OP(=O)([O-])[O-])[C@@H](O)[C@H]1O

The same reaction in each source database:
- ModelSEED: ATP + L-Ascorbate = ADP + H+

Names: ascorbate phosphorylation

Source identifiers: ModelSEED rxn41572
MetaNetX MNXR184124
